Pathway: selenocysteinyl-tRNA(Sec) biosynthesis
Organism: Staphylococcus aureus (strain Mu3 / ATCC 700698)

Class: Aminoacyl-tRNA biosynthesis

Sub-pathway: L-seryl-tRNA(Sec) from L-serine and tRNA(Sec)
Step 1 of 1: Serine--tRNA ligase, gene serS (SAHV_0009), UniProt A7WWP0, EC 6.1.1.11
  tRNA(Ser) + L-serine + ATP = L-seryl-tRNA(Ser) + AMP + diphosphate + H(+) [RHEA:12292]
  tRNA(Sec) + L-serine + ATP = L-seryl-tRNA(Sec) + AMP + diphosphate + H(+) [RHEA:42580]
  Location: Cytoplasm
  Function: Catalyzes the attachment of serine to tRNA(Ser). Is also able to aminoacylate tRNA(Sec) with serine, to form the misacylated tRNA L-seryl-tRNA(Sec), which will be further converted into selenocysteinyl-tRNA(Sec).
  Evidence for the pathway: by sequence model
